Drosophila melanogaster Chemosensory Pathways as Potential Targets to Curb the Insect Menace
Drosophila melanogaster Chemosensory Pathways as Potential Targets to Curb the Insect Menace. Md Zeeshan Ali, et al. Insects. 2022 Feb;13(2):142. PMC8874460, F9

Schematic of taste signaling: (A) Sweet/bitter taste signaling pathway: Formation of the receptor–ligand complex activates a non-specific cation channel. This leads to an influx of cations into the GRNs, leading to their membrane depolarization and further transmission of the signal. In addition, bitter tastants such as aristolochic acid utilize TRPA1 and opsins to perform a repulsive gustatory response []; (B) Salt taste signaling pathway: When D. melanogaster larvae detect a salty ligand, the PPK11 and PPK19 channels open up. This leads to an influx of cations into the GRNs, leading to their membrane depolarization. Contrarily, in case of adult flies, Gr64f, Gr66a, and Ir76b are involved in salt signaling (Modified from []).

Automatic matches of the figure's words to Drosophila melanogaster gene names (unchecked): TrpA1, Cat, cana, na, salt, Low, Ir76b, be, ppk19, ppk11, gr, ca, ck, Gr66a, apo
